Organism: Mus musculus

Ligands in cell-cell communication lists:
- Cdh2 (Cadherin-2): listed by NicheNet v1; predicted
- Ceacam1 (Cell adhesion molecule CEACAM1): listed by NicheNet v1; predicted
- Csf2 (Granulocyte-macrophage colony-stimulating factor): listed by NicheNet v1; predicted
- Ifna1 (Interferon alpha-1): listed by NicheNet v1; predicted
- Ifnb1 (Interferon beta): listed by NicheNet v1; predicted
- Ifng (Interferon gamma): listed by NicheNet v1; predicted
- Il2 (Interleukin-2): listed by NicheNet v1; predicted
- Il5 (Interleukin-5): listed by NicheNet v1; predicted
- Kitl: listed by NicheNet v1; predicted

Receptor: Ptpn6
Protein name: Tyrosine-protein phosphatase non-receptor type 6